Category: Olfactory receptors, family 3
Organism: Homo sapiens
Source: HGNC, mainclass

Members (4):
1. OR3A1, OR3A2, OR3A3, OR3A4P